Reaction class: C8x-C8y:*-O1a:C8x+C8y-C8x+C8y; C8y-C8y:X+*-*+O1a:C8x+C8x-C8x+C8y
KEGG reaction class RC00901 (atom-type changes at the reaction centre, the different atoms and the matched atoms)

Substrate-product pairs
* 3,4-Dihydroxyphenylacetate / 4-Chlorophenylacetate

Reactions
* 4-Chlorophenylacetate + Oxygen + NADH + H+ <=> 3,4-Dihydroxyphenylacetate + Hydrochloric acid + NAD+ (R03306)

Pathways
* Tyrosine metabolism (rn00350)
* Microbial metabolism in diverse environments (rn01120)
